Reaction: 2-oxoglutarate [side 1] + butanoate [side 2] = 2-oxoglutarate [side 2] + butanoate [side 1]
Mass and charge balanced. Transport between compartments.
Compounds:
- 2-oxoglutarate (MNXM1368744; chebi:16810), C5H4O5, charge -2, SMILES O=C([O-])CCC(=O)C(=O)[O-]
- butanoate (MNXM458; chebi:17968), C4H7O2, charge -1, SMILES CCCC(=O)[O-]

The same reaction in each source database:
- BiGG: 2-Oxoglutarate [cytosol] + Butyrate (n-C4:0) [extracellular] = Butyrate (n-C4:0) [cytosol] + 2-Oxoglutarate [extracellular]
- VMH: 2-Oxoglutarate [extracellular] + Butyrate [cytosol] => 2-Oxoglutarate [cytosol] + Butyrate [extracellular]

Names: Major Facilitator(MFS)
EC numbers: 2.A.1.13.1
Source identifiers: BiGG r2106, VMH r2106
MetaNetX MNXR106008
